S-(hercyn-2-yl)-gamma-L-glutamyl-L-cysteine S-oxide (cpd35733) in ModelSEED biochemistry

formula C17H26N5O8S, charge -1, mass 460.481; SMILES C[N+](C)(C)[C@@H](Cc1c[nH]c(S(=O)C[C@H](NC(=O)CC[C@H]([NH3+])C(=O)[O-])C(=O)[O-])n1)C(=O)[O-]; InChIKey SJHLSLUUWIBQNS-TYLCEOGASA-M

Synonyms: (2S)-2-ammonio-5-{[(1R)-1-carboxylato-2-({4-[(2S)-2-carboxylato-2-(trimethylammonio)ethyl]-1H-imidazol-2-yl}sulfinyl)ethyl]amino}-5-oxopentanoate; gamma-L-glutamyl-S-(hercyn-2-yl)-L-cysteine S-oxide; gamma-L-glutamyl-hercynylcysteine S-oxide; gamma-glutamyl-hercynylcysteine S-oxide; gamma-glutamyl-hercynylcysteine sulfoxide

MetaCyc CPD-15279; ChEBI 82703

Formed in:
- O2 + gamma-Glutamylcysteine + Hercynine => H2O + S-(hercyn-2-yl)-gamma-L-glutamyl-L-cysteine S-oxide (rxn47962, EC 1.14.99.50)
Consumed in:
- H2O + S-(hercyn-2-yl)-gamma-L-glutamyl-L-cysteine S-oxide <=> L-Glutamate + S-(hercyn-2-yl)-L-cysteine S-oxide (rxn43215, EC 3.5.1.118)